Target: DLGAP4
Organism: Homo sapiens
Identifier: Q9Y2H0
Protein name: DLG-associated protein 4

Regulation collected from pathway and interaction resources:
PLK2 (Serine/threonine-protein kinase PLK2) acts on DLGAP4 [PhosphoPoint, SPIKE; PMID 16169070, 17145710]
Binding partners, no direction known: ABL1 [DOMINO, SPIKE; PMID 17474147]; ALDH16A1 [HINT, HuRI; PMID 33961781]; BIN1 [HPRD, IntAct, Lit-BM-17, SPIKE; PMID 16275660]; CRK [DOMINO, SPIKE; PMID 17474147]; FYN [DOMINO, HuRI, SPIKE; PMID 17474147]; GRB2 [DOMINO, SPIKE; PMID 17474147]; MPP7 [HINT, HuRI; PMID 33961781]; NCK1 [DOMINO, HuRI, SPIKE; PMID 17474147]; NCK2 [HuRI, IntAct; PMID 32296183]; PIK3R1 [DOMINO, SPIKE; PMID 17474147]; PLP2 [HPRD, SPIKE; PMID 16169070]; PPP1R1B [HPRD, SPIKE; PMID 16169070]; SORBS2 [BioGRID, HINT, HPRD, HuRI; PMID 10521485]; SRC [DOMINO, SPIKE; PMID 17474147]; UBC [HPRD, SPIKE; PMID 16169070]

Intercellular roles and location: intracellular, ion channel, transporter